TGFB family signaling in human pluripotent stem cells
TGFβ family signaling in human stem cell self-renewal and differentiation. Sijia Liu, et al. Cell Regen. 2024 Dec;13(NA). PMC11602941, F3

Role of TGFβ family signaling in human pluripotent stem cells. The signaling pathway mediated by TGFβ/Activin/Nodal occupies a pivotal role in the regulation of self-renewal in human embryonic stem cells and induced pluripotent stem cells. NANOG serves as a downstream target of the TGFβ/Activin/Nodal signaling cascade. Both TGFβ and BMP signaling inhibit ectoderm differentiation, while activating BMP/Activin/Nodal signaling mainly induces differentiation towards mesoderm, endoderm, and germ cells

Candidate Homo sapiens genes, from OCR of the figure and alias matching: NODAL, SMAD2, SMAD3, SOX2, SMAD4, NANOG, SMAD1, SMAD5
